A compound

Properties
  Formula: C47H80O18
  Exact mass: 932.5345
  Mol weight: 933.13

Classification
  Lipids > PR  Prenol lipids > PR01 Isoprenoids > PR0106 C30 isoprenoids (triterpenes) > PR010608 Dammarane triterpenoids
  Phytochemical compounds > Terpenoids > Triterpenoids (C30) > Dammarenes

This compound is Notoginsenoside R1.
KEGG compound C08961

Cross-references
  CAS: 80418-24-2
  PubChem: 11153
  ChEBI: 77149
  KNApSAcK: C00003535
  J-GLOBAL: J646.563C J850.095I
